Organism: Homo sapiens
Source: HumanCyc (gene list; steps from MetaCyc)

Reactions in order:
1. NAD+ + ATP => ADP + H+ + NADP+ (EC 2.7.1.23)
   enzyme: NAD kinase, encoded by NADK; located in cytosol

Genes (2): NADK, NADK2

This is the pathway NADP biosynthesis

Identifier: PWY-8148
Pathway class: NAD Metabolism
Linked pathways: NAD+ -> NAD Biosynthesis
Expected taxonomic range: Eukaryota; Bacteria; Archaea
